(FucNAc4N)1 (GalNAc)2 (Glc)1 (Rib)1 (P)2
KEGG glycan G05355

## Properties
  Mass: 1064.8
  Composition: (FucNAc4N)1 (GalNAc)2 (Glc)1 (Rib)1 (P)2

## Cross-references
  CCSD
  GlyTouCan: G73238GD
